Pathway: 3-phenylpropanoate degradation
Organism: Escherichia coli O157:H7

Class: Aromatic compound metabolism

Member: 3-phenylpropionate-dihydrodiol/cinnamic acid-dihydrodiol dehydrogenase, gene hcaB (Z3813), UniProt Q8XA72, EC 1.3.1.87
  3-(cis-5,6-dihydroxycyclohexa-1,3-dien-1-yl)propanoate + NAD(+) = 3-(2,3-dihydroxyphenyl)propanoate + NADH + H(+) [RHEA:25062]
  (2E)-3-(cis-5,6-dihydroxycyclohexa-1,3-dien-1-yl)prop-2-enoate + NAD(+) = (2E)-3-(2,3-dihydroxyphenyl)prop-2-enoate + NADH + H(+) [RHEA:25066]
  Evidence for the pathway: by sequence model
Member: 3-phenylpropionate/cinnamic acid dioxygenase ferredoxin subunit, gene hcaC (Z3811), UniProt P0ABW1
  Cofactors: [2Fe-2S] cluster
  Function: Part of the multicomponent 3-phenylpropionate dioxygenase, that converts 3-phenylpropionic acid (PP) and cinnamic acid (CI) into 3-phenylpropionate-dihydrodiol (PP-dihydrodiol) and cinnamic acid-dihydrodiol (CI-dihydrodiol), respectively. This protein seems to be a 2Fe-2S ferredoxin (By similarity).
Member: 3-phenylpropionate/cinnamic acid dioxygenase ferredoxin--NAD(+) reductase component, gene hcaD (Z3814), UniProt Q8XA71, EC 1.18.1.3
  2 reduced [2Fe-2S]-[ferredoxin] + NAD(+) + H(+) = 2 oxidized [2Fe-2S]-[ferredoxin] + NADH [RHEA:16521]
  Cofactors: FAD
  Function: Part of the multicomponent 3-phenylpropionate dioxygenase, that converts 3-phenylpropionic acid (PP) and cinnamic acid (CI) into 3-phenylpropionate-dihydrodiol (PP-dihydrodiol) and cinnamic acid-dihydrodiol (CI-dihydrodiol), respectively.
  Evidence for the pathway: by sequence model
Member: 3-phenylpropionate/cinnamic acid dioxygenase subunit alpha, gene hcaE (Z3809), UniProt P0ABR6, EC 1.14.12.19
  3-phenylpropanoate + NADH + O2 + H(+) = 3-(cis-5,6-dihydroxycyclohexa-1,3-dien-1-yl)propanoate + NAD(+) [RHEA:20357]
  (E)-cinnamate + NADH + O2 + H(+) = (2E)-3-(cis-5,6-dihydroxycyclohexa-1,3-dien-1-yl)prop-2-enoate + NAD(+) [RHEA:25058]
  Cofactors: Fe cation, [2Fe-2S] cluster
Member: 3-phenylpropionate/cinnamic acid dioxygenase subunit beta, gene hcaF (Z3810), UniProt Q8XA73, EC 1.14.12.19
  3-phenylpropanoate + NADH + O2 + H(+) = 3-(cis-5,6-dihydroxycyclohexa-1,3-dien-1-yl)propanoate + NAD(+) [RHEA:20357]
  (E)-cinnamate + NADH + O2 + H(+) = (2E)-3-(cis-5,6-dihydroxycyclohexa-1,3-dien-1-yl)prop-2-enoate + NAD(+) [RHEA:25058]
  Evidence for the pathway: by sequence model
Member: 3-(3-hydroxy-phenyl)propionate/3-hydroxycinnamic acid hydroxylase, gene mhpA (Z0445), UniProt Q8X680, EC 1.14.13.127
  3-(3-hydroxyphenyl)propanoate + NADH + O2 + H(+) = 3-(2,3-dihydroxyphenyl)propanoate + NAD(+) + H2O [RHEA:24785]
  (2E)-3-(3-hydroxyphenyl)prop-2-enoate + NADH + O2 + H(+) = (2E)-3-(2,3-dihydroxyphenyl)prop-2-enoate + NAD(+) + H2O [RHEA:27846]
  Cofactors: FAD
  Evidence for the pathway: by sequence model
Member: 2,3-dihydroxyphenylpropionate/2,3-dihydroxicinnamic acid 1,2-dioxygenase, gene mhpB (Z0446), UniProt P0ABS0, EC 1.13.11.16
  3-(2,3-dihydroxyphenyl)propanoate + O2 = (2Z,4E)-2-hydroxy-6-oxonona-2,4-dienedioate + H(+) [RHEA:23840]
  (2E)-3-(2,3-dihydroxyphenyl)prop-2-enoate + O2 = (2Z,4E,7E)-2-hydroxy-6-oxonona-2,4,7-trienedioate + H(+) [RHEA:25054]
  Cofactors: Fe(2+)
  Evidence for the pathway: by sequence model
Member: 2-hydroxy-6-oxononadienedioate/2-hydroxy-6-oxononatrienedioate hydrolase, gene mhpC (Z0447), UniProt Q8X5K0, EC 3.7.1.14
  (2Z,4E)-2-hydroxy-6-oxonona-2,4-dienedioate + H2O = (2Z)-2-hydroxypenta-2,4-dienoate + succinate + H(+) [RHEA:34187]
  (2Z,4E,7E)-2-hydroxy-6-oxonona-2,4,7-trienedioate + H2O = (2Z)-2-hydroxypenta-2,4-dienoate + fumarate + H(+) [RHEA:34191]
  Evidence for the pathway: by sequence model
Member: 2-keto-4-pentenoate hydratase, gene mhpD (Z0448), UniProt Q8XEC1, EC 4.2.1.80
  (S)-4-hydroxy-2-oxopentanoate = (2Z)-2-hydroxypenta-2,4-dienoate + H2O [RHEA:22580]
  Cofactors: a divalent metal cation
  Evidence for the pathway: by sequence model
Member: 4-hydroxy-2-oxovalerate aldolase, gene mhpE (Z0452), UniProt Q8X5J8, EC 4.1.3.39
  (S)-4-hydroxy-2-oxopentanoate = acetaldehyde + pyruvate [RHEA:22624]
  Function: Catalyzes the retro-aldol cleavage of 4-hydroxy-2-oxopentanoate to pyruvate and acetaldehyde. Is involved in the meta-cleavage pathway for the degradation of aromatic compounds.
  Evidence for the pathway: by sequence model
Member: Acetaldehyde dehydrogenase, gene mhpF (Z0450), UniProt Q8X5J9, EC 1.2.1.10
  acetaldehyde + NAD(+) + CoA = acetyl-CoA + NADH + H(+) [RHEA:23288]
  Function: Catalyzes the conversion of acetaldehyde to acetyl-CoA, using NAD(+) and coenzyme A. Is the final enzyme in the meta-cleavage pathway for the degradation of aromatic compounds.
  Evidence for the pathway: by sequence model
